4-hydroxybutanoate:CoA ligase (ADP-forming)
KEGG reaction R10758

Equation:
4-Hydroxybutanoic acid + ATP + CoA <=> 4-Hydroxybutyryl-CoA + ADP + Orthophosphate

Compounds:
ATP (C00002, C10H16N5O13P3)
ADP (C00008, C10H15N5O10P2)
Orthophosphate (C00009, H3PO4)
CoA (C00010, C21H36N7O16P3S)
4-Hydroxybutanoic acid (C00989, C4H8O3)
4-Hydroxybutyryl-CoA (C11062, C25H42N7O18P3S)

Substrate-product pairs:
ATP / ADP (RC00002)
CoA / 4-Hydroxybutyryl-CoA (RC00004)
4-Hydroxybutanoic acid / 4-Hydroxybutyryl-CoA (RC00014)

Pathways:
Other carbon fixation pathways (map00720)
Metabolic pathways (map01100)
Microbial metabolism in diverse environments (map01120)

Enzymes:
4-hydroxybutyrate---CoA ligase (ADP-forming) (EC 6.2.1.56)

Orthologs:
4-hydroxybutyrate---CoA ligase (ADP-forming) (K18593)

Comment:
4-hydroxybutyryl-CoA synthetase (ADP-forming)

Cross-references:
RHEA: 58899
